Pathway figure: Pathway response cell to ACN at 0
Paper: Anthocyanin-Rich Dark Sweet Cherry Phenolics Drive Context-Dependent Modulation of the Nrf2–Keap1–p62 Pathway in Drug-Resistant Triple Negative Breast Cancer Cells: An In Vitro Study. Ana Nava-Ochoa, et al. Nutrients. 2026 Feb;18(3). PMC12899454, F9
Candidate Homo sapiens genes, from OCR of the figure and alias matching: GABPA, NFE2L2, NF2, ACIN1, GTF2H1, SQSTM1, KHDRBS1, NUP62, DCTN4, SLCO6A1, GSTK1, GSTA1, GSTA2, GSTA3, GSTA4, GSTA5, GSTM1, GSTM2, GSTM3, GSTM4, GSTM5, GSTO1, GSTO2, GSTP1, GSTT1, GSTT2, GSTZ1, GSTT2B, GGT1, GGTLC5P, GGTLC3, GGT2P, GGTLC4P, NFKB1, RELA, RELB, REL, NFKB2

Caption: Summary of pathway response cell to ACN at 0.5 × IC50 in 4T1-DR cells under resistance-maintaining and oxidative stress conditions triggered by DOX. The figure illustrates treatment-dependent changes in the pathway response to ACN treatments, when under resistance-maintaining conditions (left side) or DOX-induced oxidative stress (right side). Solid arrow indicates activation, stimulation or promotion of the following marker. Blunt arrows indicate inhibition of the following marker. A blocked solid arrow indicates that promotion or activation is prevented from occurring. Abbreviations used in the figure: Nrf2—nuclear factor erythroid 2–related factor 2, Keap1—Kelch-like ECH-associated protein 1, p62—sequestrosome p62, LC3—microtubule-associated protein 1A/1B-light chain 3, ACN—anthocyanin-rich extract, DOX—doxorubicin, GST—glutathione S-transferase, GGT—gamma-glutamyltransferase, ARE—antioxidant response elements, NFκB—nuclear factor kappa-light-chain-enhancer of activated B cells
